sodium thiocyanate
Bos taurus, Comparative Toxicogenomics Database, MeSH C024553

Interactions in context:
- sodium thiocyanate inhibits the reaction [[LPO protein co-treated with Hydrogen Peroxide] results in increased oxidation of Albuterol] (PMID 19462961)
- sodium thiocyanate inhibits the reaction [[LPO protein co-treated with Hydrogen Peroxide] results in increased oxidation of Fenoterol] (PMID 19462961)
